MNXR121899: RXN-713.c

Reaction: campestanol + a reduced two electron carrier + O2 = 6alpha-hydroxycampestanol + Acceptor + H2O
Not balanced or not checked.
Compounds:
- campestanol (MNXM1371753; chebi:36799), C28H50O, charge 0, SMILES CC(C)[C@H](C)CC[C@@H](C)[C@H]1CC[C@H]2[C@@H]3CC[C@H]4C[C@@H](O)CC[C@]4(C)[C@H]3CC[C@]12C
- a reduced two electron carrier (MNXM36; metacycM:Donor-H2), H4*, charge 0, SMILES [H][*]([H])([H])[H]
- O2 (MNXM735438; chebi:15379), O2, charge 0, SMILES O=O
- 6alpha-hydroxycampestanol (MNXM735260; chebi:20761), C28H50O2, charge 0, SMILES CC(C)[C@H](C)CC[C@@H](C)[C@H]1CC[C@H]2[C@@H]3C[C@H](O)[C@H]4C[C@@H](O)CC[C@]4(C)[C@H]3CC[C@]12C
- Acceptor (MNXM8975; keggC:C00028)
- H2O (WATER; mnx:WATER), H2O, charge 0, SMILES [H]O[H]
EC numbers: 1.14.-.-; 1.14.99

The same reaction in each source database:
- MetaCyc RXN-713: campestanol + dioxygen + a reduced two electron carrier => (6alpha)-hydroxycampestanol + H2O + an oxidized electron carrier
- ModelSEED rxn24247 (RXN-713.c): O2 + Campestanol + Donor-H2 = H2O + 6alpha-Hydroxycampestanol + Acceptor
